Equation: cyclohexane-1-carbonyl-CoA + oxidized [electron-transfer flavoprotein] + H(+) = cyclohex-1-ene-1-carbonyl-CoA + reduced [electron-transfer flavoprotein]
Left side:
- cyclohexane-1-carbonyl-CoA [cyclohexane-1-carbonyl-CoA(4−)]: CHEBI:76271; formula C28H42N7O17P3S, charge -4; SMILES CC(C)(COP(=O)([O-])OP(=O)([O-])OC[C@H]1O[C@@H](n2cnc3c(N)ncnc32)[C@H](O)[C@@H]1OP(=O)([O-])[O-])[C@@H](O)C(=O)NCCC(=O)NCCSC(=O)C1CCCCC1
- oxidized [electron-transfer flavoprotein]: GENERIC:10685; reactive part FAD (CHEBI:57692)
- H(+) [hydron]: CHEBI:15378; formula H, charge 1; SMILES [H+]
Right side:
- cyclohex-1-ene-1-carbonyl-CoA [cyclohex-1-ene-1-carbonyl-CoA(4−)]: CHEBI:76270; formula C28H40N7O17P3S, charge -4; SMILES CC(C)(COP(=O)([O-])OP(=O)([O-])OC[C@H]1O[C@@H](n2cnc3c(N)ncnc32)[C@H](O)[C@@H]1OP(=O)([O-])[O-])[C@@H](O)C(=O)NCCC(=O)NCCSC(=O)C1=CCCCC1
- reduced [electron-transfer flavoprotein]: GENERIC:10686; reactive part FADH2 (CHEBI:58307)
Reaction SMILES (left to right): CC(C)(COP(=O)([O-])OP(=O)([O-])OC[C@H]1O[C@@H](N2C=NC3=C2N=CN=C3N)[C@H](O)[C@@H]1OP(=O)([O-])[O-])[C@@H](O)C(=O)NCCC(=O)NCCSC(=O)C1CCCCC1.CC1=CC2=C(C=C1C)N(C[C@H](O)[C@H](O)[C@H](O)COP(=O)([O-])OP(=O)([O-])OC[C@H]1O[C@@H](N3C=NC4=C3N=CN=C4N)[C@H](O)[C@@H]1O)C1=NC(=O)[N-]C(=O)C1=N2.[H+]>>CC(C)(COP(=O)([O-])OP(=O)([O-])OC[C@H]1O[C@@H](N2C=NC3=C2N=CN=C3N)[C@H](O)[C@@H]1OP(=O)([O-])[O-])[C@@H](O)C(=O)NCCC(=O)NCCSC(=O)C1=CCCCC1.CC1=CC2=C(C=C1C)N(C[C@H](O)[C@H](O)[C@H](O)COP(=O)([O-])OP(=O)([O-])OC[C@H]1O[C@@H](N3C=NC4=C3N=CN=C4N)[C@H](O)[C@@H]1O)C1=C(N2)C(=O)NC(=O)N1
Status: approved, chemically balanced.

Enzymes curated in Swiss-Prot (2 proteins, 2 organisms):
- Geobacter metallireducens (strain ATCC 53774 / DSM 7210 / GS-15): Gmet_3307 (Q39QF4; physiological direction left-to-right; experimental; PMID:25112478)
- Syntrophus aciditrophicus (strain SB): SYNAS_02210 (Q2LQP0; experimental; PMID:23667239)

Literature: PMID:23667239

Enzyme classification: EC 1.3.8.11, cyclohexane-1-carbonyl-CoA dehydrogenase (electron-transfer flavoprotein)
Cross-references: KEGG R10601; MetaCyc R282-RXN
Rhea entry RHEA:38935.
